Data on one enzyme class from the literature (BRENDA)
Reaction: cobalt-precorrin-6B + S-adenosyl-L-methionine = cobalt-precorrin-7 + S-adenosyl-L-homocysteine + CO2
Natural substrates and products in Methanocaldococcus jannaschii: cobalt-precorrin-6B + S-adenosyl-L-methionine -> cobalt-precorrin-7 + S-adenosyl-L-homocysteine + CO2 [Padmanabhan 2013]
Function in Methanocaldococcus jannaschii: metabolism (the enzyme plays two roles, as a cobalt-precorrin-7 C15-methyltransferase and a C12-decarboxylase to produce the intermediate cobalt-precorrin-8) [Padmanabhan 2013]
Application in Salmonella enterica: synthesis (coexpression of the cobA gene from Propionibacterium freudenreichii and the cbiA, -C, -D, -E, -T, -F, -G, -H, -J, -K, -L, and -P genes from Salmonella enterica serovar typhimurium in Escherichia coli result in the production of cobyrinic acid a,c-diamide) [Roessner 2005]
Crystal structure in Methanothermobacter thermautotrophicus: homotetrameric apo form of CbiT crystallized in several space groups, to about 2.5 A resolution, and in complex with S-adenosyl-L-homocysteine, to 1.9 A resolution. The protein shows structural similarity to Rossmann-like S-adenosyl-methionine-dependent methyltransferases, and the cocrystal structure shows that it binds S-adenosyl-methionine in standard geometry near a binding pocket that can accommodate a precorrin substrate. CbiT probably functions as a precorrin methyltransferase [Keller 2002]
Application in Salmonella enterica subsp. enterica serovar Typhimurium: synthesis (investigation on the use of the oxidized form factor 3 of the trimethylated intermediate precorrin 3 as a substrate for the enzymes of the anaerobic pathway to vitamin B12. Production of factor 3 octamethylester by expression of enzymes enzymes CbiH, CbiG, CbiF, and CbiT, in Escherichia coli and addition of factor 3 octapiperidinium salt) [Santander 2006]

Enzyme: EC 2.1.1.196: cobalt-precorrin-6B (C15)-methyltransferase [decarboxylating].
Class: Transferases > Transferring one-carbon groups > Methyltransferases
Synonyms: CbiE, CbiT
BRENDA pathways: vitamin B12 metabolism
KEGG pathways: Porphyrin metabolism
MetaCyc pathways: cob(II)yrinate a,c-diamide biosynthesis I (early cobalt insertion)
Protein in Methanocaldococcus jannaschii: studied in [Padmanabhan 2013]
Names used in Methanocaldococcus jannaschii: CbiE [Padmanabhan 2013]
Protein in Salmonella enterica: studied in [Roessner 2005]
Names used in Salmonella enterica: CbiT [Roessner 2005]
Protein in Methanothermobacter thermautotrophicus: cbiT (O26249) [Keller 2002]
Protein in Salmonella enterica subsp. enterica serovar Typhimurium: studied in [Santander 2006]

References:
[Keller 2002] Keller, J.P.; Smith, P.M.; Benach, J.; Christendat, D.; de Titta, G.T.; Hunt, J.F. The crystal structure of MT0146/CbiT suggests that the putative precorrin-8w decarboxylase is a methyltransferase (2002), Structure, 10, 1475-1487.
[Santander 2006] Santander, P.J.; Kajiwara, Y.; Williams, H.J.; Scott, A.I. Structural characterization of novel cobalt corrinoids synthesized by enzymes of the vitamin B12 anaerobic pathway (2006), Bioorg. Med. Chem., 14, 724-731.
[Roessner 2005] Roessner, C.A.; Williams, H.J.; Scott, A.I. Genetically engineered production of 1-desmethylcobyrinic acid, 1-desmethylcobyrinic acid a,c-diamide, and cobyrinic acid a,c-diamide in Escherichia coli implies a role for CbiD in C-1 methylation in the anaerobic pathway to cobalamin (2005), J. Biol. Chem., 280, 16748-16753.
[Padmanabhan 2013] Padmanabhan, B.; Yokoyama, S.; Bessho, Y. Crystal structure of putative CbiT from Methanocaldococcus jannaschii: An intermediate enzyme activity in cobalamin (vitamin B12) biosynthesis (2013), BMC Struct. Biol., 13, 10.